N-(2,3-dichloro-4-hydroxyphenyl)-1-methylcyclohexanecarboxamide
Homo sapiens, Comparative Toxicogenomics Database, MeSH C451426

N-(2,3-dichloro-4-hydroxyphenyl)-1-methylcyclohexanecarboxamide results in increased expression of mRNA:
- ATM, CDC25A, ITGA4, ITGAV, PDGFA, RB1, TIMP1, TIMP3 (PMID 25461557)
- BCL2, MIR200A, MIR21, MIR22, VMP1 (PMID 23052036)
- CCND1, ESR2, PGR (PMID 23436777)
- ANXA10, S100P (PMID 32194361)

N-(2,3-dichloro-4-hydroxyphenyl)-1-methylcyclohexanecarboxamide results in decreased expression of mRNA:
- CCND1, ESR1, PDCD4, PGR, PTEN (PMID 23052036)
- ARG1, CYP1A1, CYP7A1 (PMID 32194361)
- RARB (PMID 23436777)

N-(2,3-dichloro-4-hydroxyphenyl)-1-methylcyclohexanecarboxamide results in increased expression of protein:
- BCL2, BIRC5, PCNA (PMID 33484789)
- CCND1, CCNE1, CTSD (PMID 26344002)

N-(2,3-dichloro-4-hydroxyphenyl)-1-methylcyclohexanecarboxamide results in decreased expression of protein:
- BCL2, PDCD4 (PMID 23052036)
- BAX (PMID 33484789)
- CYP2C19 (PMID 32194361)

N-(2,3-dichloro-4-hydroxyphenyl)-1-methylcyclohexanecarboxamide binds to protein:
- AR (PMID 23436777)
- PGR (PMID 32278787)

N-(2,3-dichloro-4-hydroxyphenyl)-1-methylcyclohexanecarboxamide results in increased activity of protein:
- ESR1 (PMID 20143881)
- ESR2 (PMID 26812056)

Interactions in context:
- N-(2,3-dichloro-4-hydroxyphenyl)-1-methylcyclohexanecarboxamide inhibits the reaction [Dihydrotestosterone results in increased expression of AR mRNA] (PMID 21310686)
- 2-(1H-indazol-4-yl)-6-(4-methanesulfonylpiperazin-1-ylmethyl)-4-morpholin-4-ylthieno(3,2-d)pyrimidine inhibits the reaction [N-(2,3-dichloro-4-hydroxyphenyl)-1-methylcyclohexanecarboxamide results in decreased expression of BAX protein] (PMID 33484789)
- [Fulvestrant co-treated with 2-(1H-indazol-4-yl)-6-(4-methanesulfonylpiperazin-1-ylmethyl)-4-morpholin-4-ylthieno(3,2-d)pyrimidine] inhibits the reaction [N-(2,3-dichloro-4-hydroxyphenyl)-1-methylcyclohexanecarboxamide results in decreased expression of BAX protein] (PMID 33484789)
- Fulvestrant inhibits the reaction [N-(2,3-dichloro-4-hydroxyphenyl)-1-methylcyclohexanecarboxamide results in decreased expression of BAX protein] (PMID 33484789)
- MIR21 mRNA mutant form inhibits the reaction [N-(2,3-dichloro-4-hydroxyphenyl)-1-methylcyclohexanecarboxamide results in decreased expression of BCL2 protein] (PMID 23052036)
- 2-(1H-indazol-4-yl)-6-(4-methanesulfonylpiperazin-1-ylmethyl)-4-morpholin-4-ylthieno(3,2-d)pyrimidine inhibits the reaction [N-(2,3-dichloro-4-hydroxyphenyl)-1-methylcyclohexanecarboxamide results in increased expression of BIRC5 protein] (PMID 33484789)
- 2-(1H-indazol-4-yl)-6-(4-methanesulfonylpiperazin-1-ylmethyl)-4-morpholin-4-ylthieno(3,2-d)pyrimidine promotes the reaction [Fulvestrant inhibits the reaction [N-(2,3-dichloro-4-hydroxyphenyl)-1-methylcyclohexanecarboxamide results in increased expression of BIRC5 protein]] (PMID 33484789)
- Fulvestrant inhibits the reaction [N-(2,3-dichloro-4-hydroxyphenyl)-1-methylcyclohexanecarboxamide results in increased expression of BIRC5 protein] (PMID 33484789)
- Fulvestrant promotes the reaction [2-(1H-indazol-4-yl)-6-(4-methanesulfonylpiperazin-1-ylmethyl)-4-morpholin-4-ylthieno(3,2-d)pyrimidine inhibits the reaction [N-(2,3-dichloro-4-hydroxyphenyl)-1-methylcyclohexanecarboxamide results in increased expression of BIRC5 protein]] (PMID 33484789)
- [N-(2,3-dichloro-4-hydroxyphenyl)-1-methylcyclohexanecarboxamide co-treated with Fulvestrant co-treated with 2-(1H-indazol-4-yl)-6-(4-methanesulfonylpiperazin-1-ylmethyl)-4-morpholin-4-ylthieno(3,2-d)pyrimidine] results in increased cleavage of CASP9 protein (PMID 33484789)
- ESR1 protein affects the reaction [N-(2,3-dichloro-4-hydroxyphenyl)-1-methylcyclohexanecarboxamide results in decreased expression of CCND1 mRNA] (PMID 23052036)
- Fulvestrant inhibits the reaction [N-(2,3-dichloro-4-hydroxyphenyl)-1-methylcyclohexanecarboxamide results in increased expression of CCND1 protein] (PMID 26344002)
- [2-(1H-indazol-4-yl)-6-(4-methanesulfonylpiperazin-1-ylmethyl)-4-morpholin-4-ylthieno(3,2-d)pyrimidine co-treated with Fulvestrant] inhibits the reaction [N-(2,3-dichloro-4-hydroxyphenyl)-1-methylcyclohexanecarboxamide results in increased expression of CCNE1 protein] (PMID 33484789)
- Fulvestrant inhibits the reaction [N-(2,3-dichloro-4-hydroxyphenyl)-1-methylcyclohexanecarboxamide results in increased expression of CCNE1 protein] (PMID 26344002, 33484789)
- [systhane co-treated with N-(2,3-dichloro-4-hydroxyphenyl)-1-methylcyclohexanecarboxamide] results in decreased expression of COL18A1 mRNA (PMID 25461557)
- Fulvestrant inhibits the reaction [N-(2,3-dichloro-4-hydroxyphenyl)-1-methylcyclohexanecarboxamide results in increased expression of CTSD protein] (PMID 26344002)
- [N-(2,3-dichloro-4-hydroxyphenyl)-1-methylcyclohexanecarboxamide co-treated with pyrimethanil co-treated with Fenitrothion co-treated with triadimefon co-treated with quinoxyfen co-treated with penconazole] results in increased expression of CYP3A4 mRNA (PMID 25028461)
- [fludioxonil co-treated with N-(2,3-dichloro-4-hydroxyphenyl)-1-methylcyclohexanecarboxamide co-treated with Chlorpyrifos] results in increased activity of ESR1 protein (PMID 26812056)
- [fludioxonil co-treated with N-(2,3-dichloro-4-hydroxyphenyl)-1-methylcyclohexanecarboxamide co-treated with propamocarb] results in increased activity of ESR1 protein (PMID 26812056)
- [fludioxonil co-treated with N-(2,3-dichloro-4-hydroxyphenyl)-1-methylcyclohexanecarboxamide] results in increased activity of ESR1 protein (PMID 26812056)
- N-(2,3-dichloro-4-hydroxyphenyl)-1-methylcyclohexanecarboxamide binds to and results in increased activity of ESR1 protein (PMID 23436777)
- N-(2,3-dichloro-4-hydroxyphenyl)-1-methylcyclohexanecarboxamide inhibits the reaction [Estradiol results in increased activity of ESR1 protein] (PMID 26812056)
- Tamoxifen inhibits the reaction [N-(2,3-dichloro-4-hydroxyphenyl)-1-methylcyclohexanecarboxamide results in increased activity of ESR1 protein] (PMID 26812056)
- [fludioxonil co-treated with N-(2,3-dichloro-4-hydroxyphenyl)-1-methylcyclohexanecarboxamide co-treated with propamocarb] results in increased activity of ESR2 protein (PMID 26812056)
- [fludioxonil co-treated with N-(2,3-dichloro-4-hydroxyphenyl)-1-methylcyclohexanecarboxamide] results in increased activity of ESR2 protein (PMID 26812056)
- N-(2,3-dichloro-4-hydroxyphenyl)-1-methylcyclohexanecarboxamide inhibits the reaction [Estradiol results in increased expression of ESR2 mRNA] (PMID 23436777)
- [systhane co-treated with N-(2,3-dichloro-4-hydroxyphenyl)-1-methylcyclohexanecarboxamide] results in decreased expression of ETS2 mRNA (PMID 25461557)
- [systhane co-treated with N-(2,3-dichloro-4-hydroxyphenyl)-1-methylcyclohexanecarboxamide] results in decreased expression of ITGB1 mRNA (PMID 25461557)
- 2-(2-amino-3-methoxyphenyl)-4H-1-benzopyran-4-one inhibits the reaction [N-(2,3-dichloro-4-hydroxyphenyl)-1-methylcyclohexanecarboxamide results in increased expression of MIR21 mRNA] (PMID 23052036)
- bicalutamide inhibits the reaction [N-(2,3-dichloro-4-hydroxyphenyl)-1-methylcyclohexanecarboxamide results in increased expression of MIR21 mRNA] (PMID 23052036)
- Cycloheximide inhibits the reaction [N-(2,3-dichloro-4-hydroxyphenyl)-1-methylcyclohexanecarboxamide results in increased expression of MIR21 mRNA] (PMID 23052036)
- Dactinomycin inhibits the reaction [N-(2,3-dichloro-4-hydroxyphenyl)-1-methylcyclohexanecarboxamide results in increased expression of MIR21 mRNA] (PMID 23052036)
- Fulvestrant inhibits the reaction [N-(2,3-dichloro-4-hydroxyphenyl)-1-methylcyclohexanecarboxamide results in increased expression of MIR21 mRNA] (PMID 23052036)
- MIR21 mRNA mutant form inhibits the reaction [N-(2,3-dichloro-4-hydroxyphenyl)-1-methylcyclohexanecarboxamide results in decreased expression of PDCD4 protein] (PMID 23052036)
- Wortmannin inhibits the reaction [N-(2,3-dichloro-4-hydroxyphenyl)-1-methylcyclohexanecarboxamide results in increased expression of MIR21 mRNA] (PMID 23052036)
- [N-(2,3-dichloro-4-hydroxyphenyl)-1-methylcyclohexanecarboxamide co-treated with pyrimethanil co-treated with Fenitrothion co-treated with triadimefon co-treated with quinoxyfen co-treated with penconazole] results in increased activity of NR1I2 protein (PMID 25028461)
- 2-(1H-indazol-4-yl)-6-(4-methanesulfonylpiperazin-1-ylmethyl)-4-morpholin-4-ylthieno(3,2-d)pyrimidine inhibits the reaction [N-(2,3-dichloro-4-hydroxyphenyl)-1-methylcyclohexanecarboxamide results in increased expression of PCNA protein] (PMID 33484789)
- 2-(1H-indazol-4-yl)-6-(4-methanesulfonylpiperazin-1-ylmethyl)-4-morpholin-4-ylthieno(3,2-d)pyrimidine promotes the reaction [Fulvestrant inhibits the reaction [N-(2,3-dichloro-4-hydroxyphenyl)-1-methylcyclohexanecarboxamide results in increased expression of PCNA protein]] (PMID 33484789)
- Fulvestrant inhibits the reaction [N-(2,3-dichloro-4-hydroxyphenyl)-1-methylcyclohexanecarboxamide results in increased expression of PCNA protein] (PMID 33484789)
- Fulvestrant promotes the reaction [2-(1H-indazol-4-yl)-6-(4-methanesulfonylpiperazin-1-ylmethyl)-4-morpholin-4-ylthieno(3,2-d)pyrimidine inhibits the reaction [N-(2,3-dichloro-4-hydroxyphenyl)-1-methylcyclohexanecarboxamide results in increased expression of PCNA protein]] (PMID 33484789)
- [systhane co-treated with N-(2,3-dichloro-4-hydroxyphenyl)-1-methylcyclohexanecarboxamide] results in increased expression of PDGFA mRNA (PMID 25461557)
- [systhane co-treated with N-(2,3-dichloro-4-hydroxyphenyl)-1-methylcyclohexanecarboxamide] results in decreased expression of PDGFB mRNA (PMID 25461557)
- N-(2,3-dichloro-4-hydroxyphenyl)-1-methylcyclohexanecarboxamide promotes the reaction [Estradiol results in decreased expression of RARB mRNA] (PMID 23436777)
- [systhane co-treated with N-(2,3-dichloro-4-hydroxyphenyl)-1-methylcyclohexanecarboxamide] affects the expression of RB1 mRNA (PMID 25461557)
- Dactinomycin inhibits the reaction [N-(2,3-dichloro-4-hydroxyphenyl)-1-methylcyclohexanecarboxamide results in increased expression of VMP1 mRNA] (PMID 23052036)

Effects on cell and tissue processes:
- [sodium arsenite affects benzene metabolic process] which results in increased abundance of N-(2,3-dichloro-4-hydroxyphenyl)-1-methylcyclohexanecarboxamide, in Hep G2 Cells (PMID 38734222)
- 2-(1H-indazol-4-yl)-6-(4-methanesulfonylpiperazin-1-ylmethyl)-4-morpholin-4-ylthieno(3,2-d)pyrimidine inhibits the reaction [N-(2,3-dichloro-4-hydroxyphenyl)-1-methylcyclohexanecarboxamide results in increased cell population proliferation], in MCF-7 Cells (PMID 33484789)
- Fulvestrant inhibits the reaction [N-(2,3-dichloro-4-hydroxyphenyl)-1-methylcyclohexanecarboxamide results in increased cell population proliferation], in MCF-7 Cells (PMID 33484789)
- Fulvestrant promotes the reaction [2-(1H-indazol-4-yl)-6-(4-methanesulfonylpiperazin-1-ylmethyl)-4-morpholin-4-ylthieno(3,2-d)pyrimidine inhibits the reaction [N-(2,3-dichloro-4-hydroxyphenyl)-1-methylcyclohexanecarboxamide results in increased cell population proliferation]], in MCF-7 Cells (PMID 33484789)
- N-(2,3-dichloro-4-hydroxyphenyl)-1-methylcyclohexanecarboxamide results in decreased cell population proliferation, in Prostate, Cell Line, Tumor (PMID 23436777)
- N-(2,3-dichloro-4-hydroxyphenyl)-1-methylcyclohexanecarboxamide results in decreased cell population proliferation, in MCF-7 Cells (PMID 23436777)
- N-(2,3-dichloro-4-hydroxyphenyl)-1-methylcyclohexanecarboxamide results in decreased cell population proliferation, in Breast, Cell Line, Tumor (PMID 23436777, 28855101)
- N-(2,3-dichloro-4-hydroxyphenyl)-1-methylcyclohexanecarboxamide results in increased cell population proliferation, in MCF-7 Cells (PMID 33484789)
- 2-(1H-indazol-4-yl)-6-(4-methanesulfonylpiperazin-1-ylmethyl)-4-morpholin-4-ylthieno(3,2-d)pyrimidine inhibits the reaction [N-(2,3-dichloro-4-hydroxyphenyl)-1-methylcyclohexanecarboxamide results in increased cellular metabolic process], in MCF-7 Cells (PMID 33484789)
- Fulvestrant inhibits the reaction [N-(2,3-dichloro-4-hydroxyphenyl)-1-methylcyclohexanecarboxamide results in increased cellular metabolic process], in MCF-7 Cells (PMID 33484789)
- Fulvestrant promotes the reaction [2-(1H-indazol-4-yl)-6-(4-methanesulfonylpiperazin-1-ylmethyl)-4-morpholin-4-ylthieno(3,2-d)pyrimidine inhibits the reaction [N-(2,3-dichloro-4-hydroxyphenyl)-1-methylcyclohexanecarboxamide results in increased cellular metabolic process]], in MCF-7 Cells (PMID 33484789)
- N-(2,3-dichloro-4-hydroxyphenyl)-1-methylcyclohexanecarboxamide results in increased cellular metabolic process, in MCF-7 Cells (PMID 33484789)
- N-(2,3-dichloro-4-hydroxyphenyl)-1-methylcyclohexanecarboxamide results in increased cellular response to DNA damage stimulus, in Spleen, Lymphocytes, Cell Line (PMID 19591892)
- N-(2,3-dichloro-4-hydroxyphenyl)-1-methylcyclohexanecarboxamide results in decreased developmental growth, in Musculoskeletal System (PMID 31708466)
- Fulvestrant inhibits the reaction [N-(2,3-dichloro-4-hydroxyphenyl)-1-methylcyclohexanecarboxamide results in increased positive regulation of cell migration], in Ovary, Cell Line, Tumor (PMID 26344002)
- N-(2,3-dichloro-4-hydroxyphenyl)-1-methylcyclohexanecarboxamide results in increased positive regulation of cell migration, in Ovary, Cell Line, Tumor (PMID 26344002)
- Fulvestrant inhibits the reaction [N-(2,3-dichloro-4-hydroxyphenyl)-1-methylcyclohexanecarboxamide results in increased positive regulation of cell population proliferation], in Ovary, Cell Line, Tumor (PMID 26344002)
- N-(2,3-dichloro-4-hydroxyphenyl)-1-methylcyclohexanecarboxamide results in increased positive regulation of cell population proliferation, in Ovary, Cell Line, Tumor (PMID 26344002)
- [2-(1H-indazol-4-yl)-6-(4-methanesulfonylpiperazin-1-ylmethyl)-4-morpholin-4-ylthieno(3,2-d)pyrimidine co-treated with Fulvestrant] promotes the reaction [N-(2,3-dichloro-4-hydroxyphenyl)-1-methylcyclohexanecarboxamide affects regulation of mitochondrial membrane potential], in MCF-7 Cells, Mitochondria (PMID 33484789)
- N-(2,3-dichloro-4-hydroxyphenyl)-1-methylcyclohexanecarboxamide affects regulation of mitochondrial membrane potential, in MCF-7 Cells, Mitochondria (PMID 33484789)
